MNXR134696: reaction in the MetaNetX namespace

Reaction: superoxide + 3-(4-hydroxyphenyl)pyruvate = (S)-4-hydroxymandelate + CO2
Not balanced or not checked.

The same reaction in each source database:
- ModelSEED rxn04481: O2- + p-hydroxyphenylpyruvate = CO2 + (S)-4-Hydroxymandelate
